# Kallmann Syndrome
Organism: Homo sapiens
Source: DisGeNet, disease

Members (26):
1. ANOS1, ARNT2, CCDC141, CHD7, DCC, DUSP6, FEZF1, FGF17, FGF8, FGFR1, FLRT3, HESX1, HS6ST1, IL17RD, KISS1R, NSMF, OTX2, PROK2, PROKR2, SEMA3A, SOX10, SOX2, SOX3, SPRY4, TACR3, WDR11